TBC1 domain family member 3
KEGG ortholog K20134
Symbol: TBC1D3

Functional classification
* KEGG Orthology (KO) > Brite Hierarchies > Protein families: genetic information processing > Membrane trafficking
* Membrane trafficking > Endocytosis > Rab GTPases and associated proteins > Rab associated proteins

Genes in model organisms
* Homo sapiens (human): TBC1D3G, TBC1D3K, TBC1D3L, TBC1D3D, TBC1D3E, TBC1D3I, TBC1D3B, TBC1D3C, TBC1D3, TBC1D3H, TBC1D3F

Cross-references
* GO: 0005096 0017137

References
* Pei L et al. PRC17, a novel oncogene encoding a Rab GTPase-activating protein, is amplified in prostate cancer. Cancer Res 62:5420-4 (2002) PMID:12359748
